Pathway figure: Circular RNAs as emerging regulators in COVID-19 pathogenesis and progression
Paper: Circular RNAs as emerging regulators in COVID-19 pathogenesis and progression. Xiaojun Gao, et al. Front Immunol. 2022;13:980231. PMC9681929, F3
Candidate Homo sapiens genes, from OCR of the figure and alias matching: RNASEL, MTOR, AKT1, MIR6089, MYC, BCL2
Candidate Mus musculus genes, from OCR of the figure and alias matching: Rnasel, Mtor, Akt1, Myc, Bcl2

Caption: Immune response involving circRNAs in SARS-CoV-2 infection and the potential mechanism of circRNAs in inflammation. During virus infection, nuclear factor 90 (NF90) and its 110 (NF110) isoform produced by interleukin-enhanced binding factor 3 (ILF3) bind to viral mRNA to inhibit virus replication through two pathways: transport from the nucleus to the cytoplasm and decoupling from the circRNA-protein complex (CircRNPs) in the cytoplasm. Among them, the transport of NF90/NF110 from the nucleus to the cytoplasm can reduce the expression of circRNAs. In contrast, the binding of NF90/NF110 to dsRNA formed during pre-mRNA processing can not only stabilize the RNA duplex but also promote reverse splicing to form circRNA (). 2’-5’ Oligoadenylate (2’-5’A) is generated by the combination of 2’-5’ oligoadenylate synthase (OAS) and viral genome dsRNA and plays an antiviral effect by significantly increasing the activity of RNase L to degrade viral RNA and interfere with viral protein synthesis. Endogenous circRNAs often form incomplete RNA duplexes and act as inhibitors of PKR activation by dsRNAs associated with innate immunity. Meanwhile, circRNAs can be globally degraded by the endonuclease RNase L to activate the PKR antiviral pathway (). In addition, parental genes enriched for differentially expressed circRNAs in signalling pathways that are significantly regulated upon SARS-CoV-2 infection are associated with multiple antiviral signalling pathways (, , ). The generation of a cytokine storm is related to the overproduction of proinflammatory cytokines mediated by circRNAs. In macrophages, circ_09505 acts as a sponge of miR-6089 through the IκBα/NFκB signalling pathway, on the one hand, promoting the expression of AKT1 in macrophages and the activation of NF-κB, and on the other hand, promoting the production of the proinflammatory cytokines TNF-α, IL-6 and IL-12 (). Furthermore, circ_0044073 in HUVSMCs and HUVECs functions as a miR-107 sponge to downregulate the expression levels of target mRNAs, while activation of the JAK/STAT signalling pathway enhanced the expression of the downstream proteins Bcl2 and c-myc. Moreover, circ_0044073 significantly upregulated the levels of the proinflammatory cytokines IL-1β, IL-6 and TNF-α (). In addition, the occurrence of a cytokine storm disrupts the balance of proinflammatory and anti-inflammatory mechanisms, thereby invading the patient’s nervous system (, ).
